# Targets of RGR1 (part 2 of 2)

Organism: Saccharomyces cerevisiae S288C
Source: Saccharomyces Genome Database

- NUP192 (YJL039C), Nup192p: chromatin immunoprecipitation-chip, cellular response to heat
- UBX6 (YJL048C), Ubx6p: chromatin immunoprecipitation-chip, cellular response to heat
- SMC3 (YJL074C), cohesin subunit SMC3: chromatin immunoprecipitation-chip, cellular response to heat
- ARG3 (YJL088W), ornithine carbamoyltransferase: chromatin immunoprecipitation-chip, cellular response to heat
- LSB6 (YJL100W), 1-phosphatidylinositol 4-kinase LSB6: chromatin immunoprecipitation-chip, cellular response to heat
- GSH1 (YJL101C), glutamate--cysteine ligase: chromatin immunoprecipitation-chip, cellular response to heat
- YJL118W, uncharacterized protein: chromatin immunoprecipitation-chip, cellular response to heat
- NIT2 (YJL126W), deaminated glutathione amidase: chromatin immunoprecipitation-chip, cellular response to heat
- DPI8 (YJL133C-A), Dpi8p: chromatin immunoprecipitation-chip, cellular response to heat
- ROQ1 (YJL144W), Roq1p: chromatin immunoprecipitation-chip, cellular response to heat
- SSY5 (YJL156C), Ssy5p: chromatin immunoprecipitation-chip, cellular response to heat
- HSP150 (YJL159W), heat shock protein HSP150: chromatin immunoprecipitation-chip, cellular response to heat
- HAL5 (YJL165C), protein kinase HAL5: chromatin immunoprecipitation-chip, cellular response to heat
- TOH1 (YJL171C), Toh1p: chromatin immunoprecipitation-chip, cellular response to heat
- ATG27 (YJL178C), Atg27p: chromatin immunoprecipitation-chip, cellular response to heat
- NUC1 (YJL208C), ribonuclease: chromatin immunoprecipitation-chip, cellular response to heat
- TDH2 (YJR009C), glyceraldehyde-3-phosphate dehydrogenase (phosphorylating) TDH2: chromatin immunoprecipitation-chip, cellular response to heat
- TMA22 (YJR014W), Tma22p: chromatin immunoprecipitation-chip, cellular response to heat
- AIM24 (YJR080C), Aim24p: chromatin immunoprecipitation-chip, cellular response to heat
- SFC1 (YJR095W), Sfc1p: chromatin immunoprecipitation-chip, cellular response to heat
- YMR1 (YJR110W), phosphatidylinositol-3-phosphatase YMR1: chromatin immunoprecipitation-chip, cellular response to heat
- YJR115W, uncharacterized protein: chromatin immunoprecipitation-chip, cellular response to heat
- STE24 (YJR117W), zinc metalloprotease: chromatin immunoprecipitation-chip, cellular response to heat
- JHD2 (YJR119C), histone demethylase: chromatin immunoprecipitation-chip, cellular response to heat
- DMO1 (YJR120W), Dmo1p: chromatin immunoprecipitation-chip, cellular response to heat
- RSF2 (YJR127C), Rsf2p: chromatin immunoprecipitation-chip, cellular response to heat
- BAT2 (YJR148W), branched-chain-amino-acid transaminase BAT2: chromatin immunoprecipitation-chip, cellular response to heat
- DAL5 (YJR152W), allantoate permease: chromatin immunoprecipitation-chip, cellular response to heat
- ATP7 (YKL016C), F1F0 ATP synthase subunit d: chromatin immunoprecipitation-chip, cellular response to heat
- IXR1 (YKL032C), DNA-binding transcription repressor IXR1: chromatin immunoprecipitation-chip, cellular response to heat
- TUL1 (YKL034W), ubiquitin-protein ligase TUL1: chromatin immunoprecipitation-chip, cellular response to heat
- AIM26 (YKL037W), Aim26p: chromatin immunoprecipitation-chip, cellular response to heat
- PHD1 (YKL043W), Phd1p: chromatin immunoprecipitation-chip, cellular response to heat
- TMA19 (YKL056C), Tma19p: chromatin immunoprecipitation-chip, cellular response to heat
- FBA1 (YKL060C), fructose-bisphosphate aldolase FBA1: chromatin immunoprecipitation-chip, cellular response to heat
- CWP1 (YKL096W), Cwp1p: chromatin immunoprecipitation-chip, cellular response to heat
- YPF1 (YKL100C), aspartic endopeptidase: chromatin immunoprecipitation-chip, cellular response to heat
- APE1 (YKL103C), metalloaminopeptidase APE1: chromatin immunoprecipitation-chip, cellular response to heat
- PRR1 (YKL116C), serine/threonine protein kinase PRR1: chromatin immunoprecipitation-chip, cellular response to heat
- EMC3 (YKL207W), ER membrane complex subunit EMC3: chromatin immunoprecipitation-chip, cellular response to heat
- STE6 (YKL209C), ATP-binding cassette a-factor transporter STE6: chromatin immunoprecipitation-chip, cellular response to heat
- SAC1 (YKL212W), phosphatidylinositol-3-phosphatase SAC1: chromatin immunoprecipitation-chip, cellular response to heat
- OXP1 (YKL215C), 5-oxoprolinase: chromatin immunoprecipitation-chip, cellular response to heat
- NAP1 (YKR048C), histone chaperone NAP1: chromatin immunoprecipitation-chip, cellular response to heat
- MTD1 (YKR080W), methylenetetrahydrofolate dehydrogenase (NAD(+)): chromatin immunoprecipitation-chip, cellular response to heat
- SRP40 (YKR092C), Srp40p: chromatin immunoprecipitation-chip, cellular response to heat
- SIR1 (YKR101W), Sir1p: chromatin immunoprecipitation-chip, cellular response to heat
- KNS1 (YLL019C), serine/threonine protein kinase KNS1: chromatin immunoprecipitation-chip, cellular response to heat
- SSA2 (YLL024C), Hsp70 family chaperone SSA2: chromatin immunoprecipitation-chip, cellular response to heat
- HSP104 (YLL026W), chaperone ATPase HSP104: chromatin immunoprecipitation-chip, cellular response to heat
- ISA1 (YLL027W), Fe-binding Fe/S cluster assembly protein ISA1: chromatin immunoprecipitation-chip, cellular response to heat
- UBI4 (YLL039C), ubiquitin: chromatin immunoprecipitation-chip, cellular response to heat
- VPS13 (YLL040C), membrane morphogenesis protein VPS13: chromatin immunoprecipitation-chip, cellular response to heat
- COF1 (YLL050C), cofilin: chromatin immunoprecipitation-chip, cellular response to heat
- FRE6 (YLL051C), putative ferric-chelate reductase: chromatin immunoprecipitation-chip, cellular response to heat
- GTT2 (YLL060C), glutathione transferase GTT2: chromatin immunoprecipitation-chip, cellular response to heat
- YLR030W, uncharacterized protein: chromatin immunoprecipitation-chip, cellular response to heat
- SMF3 (YLR034C), putative divalent metal ion transporter SMF3: chromatin immunoprecipitation-chip, cellular response to heat
- FCF2 (YLR051C), Fcf2p: chromatin immunoprecipitation-chip, cellular response to heat
- SHM2 (YLR058C), glycine hydroxymethyltransferase SHM2: chromatin immunoprecipitation-chip, cellular response to heat
- KIN2 (YLR096W), serine/threonine protein kinase KIN2: chromatin immunoprecipitation-chip, cellular response to heat
- CLF1 (YLR117C), Clf1p: chromatin immunoprecipitation-chip, cellular response to heat
- UPS2 (YLR168C), Ups2p: chromatin immunoprecipitation-chip, cellular response to heat
- SKG3 (YLR187W), Skg3p: chromatin immunoprecipitation-chip, cellular response to heat
- NCW2 (YLR194C), Ncw2p: chromatin immunoprecipitation-chip, cellular response to heat
- NDL1 (YLR254C), Ndl1p: chromatin immunoprecipitation-chip, cellular response to heat
- PDR8 (YLR266C), Pdr8p: chromatin immunoprecipitation-chip, cellular response to heat
- BOP2 (YLR267W), Bop2p: chromatin immunoprecipitation-chip, cellular response to heat
- SEC22 (YLR268W), SNAP receptor SEC22: chromatin immunoprecipitation-chip, cellular response to heat
- EXG1 (YLR300W), glucan 1,3-beta-glucosidase: chromatin immunoprecipitation-chip, cellular response to heat
- ACO1 (YLR304C), aconitate hydratase ACO1: chromatin immunoprecipitation-chip, cellular response to heat
- TMA10 (YLR327C), Tma10p: chromatin immunoprecipitation-chip, cellular response to heat
- NMA1 (YLR328W), nicotinamide-nucleotide adenylyltransferase NMA1: chromatin immunoprecipitation-chip, cellular response to heat
- RPP0 (YLR340W), 60S ribosomal protein uL10 RPP0: chromatin immunoprecipitation-chip, cellular response to heat
- RPL26A (YLR344W), 60S ribosomal protein uL24 RPL26A: chromatin immunoprecipitation-chip, cellular response to heat
- TAL1 (YLR354C), sedoheptulose-7-phosphate:D-glyceraldehyde-3-phosphate transaldolase TAL1: chromatin immunoprecipitation-chip, cellular response to heat
- FBP1 (YLR377C), fructose 1,6-bisphosphate 1-phosphatase: chromatin immunoprecipitation-chip, cellular response to heat
- YLR406C-A, uncharacterized protein: chromatin immunoprecipitation-chip, cellular response to heat
- PUN1 (YLR414C), Pun1p: chromatin immunoprecipitation-chip, cellular response to heat
- VPS36 (YLR417W), ESCRT-II subunit protein VPS36: chromatin immunoprecipitation-chip, cellular response to heat
- PRP39 (YML046W), Prp39p: chromatin immunoprecipitation-chip, cellular response to heat
- ARG81 (YML099C), Arg81p: chromatin immunoprecipitation-chip, cellular response to heat
- TSL1 (YML100W), trehalose 6-phosphate synthase/phosphatase complex subunit: chromatin immunoprecipitation-chip, cellular response to heat
- CUE4 (YML101C), Cue4p: chromatin immunoprecipitation-chip, cellular response to heat
- PML39 (YML107C), Pml39p: chromatin immunoprecipitation-chip, cellular response to heat
- COX14 (YML129C), Cox14p: chromatin immunoprecipitation-chip, cellular response to heat
- ERO1 (YML130C), ER oxidoreductin: chromatin immunoprecipitation-chip, cellular response to heat
- PLB1 (YMR008C), lysophospholipase: chromatin immunoprecipitation-chip, cellular response to heat
- IOC4 (YMR044W), Ioc4p: chromatin immunoprecipitation-chip, cellular response to heat
- ADH3 (YMR083W), alcohol dehydrogenase ADH3: chromatin immunoprecipitation-chip, cellular response to heat
- RRB1 (YMR131C), ribosome biosynthesis protein RRB1: chromatin immunoprecipitation-chip, cellular response to heat
- GID8 (YMR135C), glucose-induced degradation complex subunit GID8: chromatin immunoprecipitation-chip, cellular response to heat
- GAT2 (YMR136W), Gat2p: chromatin immunoprecipitation-chip, cellular response to heat
- NDE1 (YMR145C), NADH-ubiquinone reductase (H(+)-translocating) NDE1: chromatin immunoprecipitation-chip, cellular response to heat
- MMT1 (YMR177W), Mmt1p: chromatin immunoprecipitation-chip, cellular response to heat
- ADD37 (YMR184W), Add37p: chromatin immunoprecipitation-chip, cellular response to heat
- MRPL24 (YMR193W), mitochondrial 54S ribosomal protein bL28m MRPL24: chromatin immunoprecipitation-chip, cellular response to heat
- RPL36A (YMR194W), 60S ribosomal protein eL36 RPL36A: chromatin immunoprecipitation-chip, cellular response to heat
- YMR196W, uncharacterized protein: chromatin immunoprecipitation-chip, cellular response to heat
- PFK2 (YMR205C), 6-phosphofructokinase subunit beta: chromatin immunoprecipitation-chip, cellular response to heat
- HOR7 (YMR251W-A), Hor7p: chromatin immunoprecipitation-chip, cellular response to heat
- DSK2 (YMR276W), ubiquitin domain-containing protein DSK2: chromatin immunoprecipitation-chip, cellular response to heat
- ELP6 (YMR312W), Elongator subunit ELP6: chromatin immunoprecipitation-chip, cellular response to heat
- YMR315W, uncharacterized protein: chromatin immunoprecipitation-chip, cellular response to heat
- ADH6 (YMR318C), NADP-dependent alcohol dehydrogenase: chromatin immunoprecipitation-chip, cellular response to heat
- DOM34 (YNL001W), ribosome dissociation factor DOM34: chromatin immunoprecipitation-chip, cellular response to heat
- LST8 (YNL006W), TOR complex subunit LST8: chromatin immunoprecipitation-chip, cellular response to heat
- SIS1 (YNL007C), type II HSP40 co-chaperone SIS1: chromatin immunoprecipitation-chip, cellular response to heat
- YNL011C, uncharacterized protein: chromatin immunoprecipitation-chip, cellular response to heat
- RCM1 (YNL022C), rRNA (cytosine-C5-)-methyltransferase RCM1: chromatin immunoprecipitation-chip, cellular response to heat
- MTQ1 (YNL063W), S-adenosylmethionine-dependent methyltransferase: chromatin immunoprecipitation-chip, cellular response to heat
- MKS1 (YNL076W), Mks1p: chromatin immunoprecipitation-chip, cellular response to heat
- APJ1 (YNL077W), Apj1p: chromatin immunoprecipitation-chip, cellular response to heat
- PLS1 (YNL097C-B), Pls1p: chromatin immunoprecipitation-chip, cellular response to heat
- RPC19 (YNL113W), DNA-directed RNA polymerase core subunit RPC19: chromatin immunoprecipitation-chip, cellular response to heat
- ESBP6 (YNL125C), Esbp6p: chromatin immunoprecipitation-chip, cellular response to heat
- YNL134C, uncharacterized protein: chromatin immunoprecipitation-chip, cellular response to heat
- MPF1 (YNL144C), Mpf1p: chromatin immunoprecipitation-chip, cellular response to heat
- YGP1 (YNL160W), Ygp1p: chromatin immunoprecipitation-chip, cellular response to heat
- MDG1 (YNL173C), Mdg1p: chromatin immunoprecipitation-chip, cellular response to heat
- RPS3 (YNL178W), 40S ribosomal protein uS3 RPS3: chromatin immunoprecipitation-chip, cellular response to heat
- UBP10 (YNL186W), ubiquitin-specific protease UBP10: chromatin immunoprecipitation-chip, cellular response to heat
- CHS1 (YNL192W), chitin synthase CHS1: chromatin immunoprecipitation-chip, cellular response to heat
- PDR16 (YNL231C), phosphatidylinositol transporter: chromatin immunoprecipitation-chip, cellular response to heat
- ZWF1 (YNL241C), glucose-6-phosphate dehydrogenase: chromatin immunoprecipitation-chip, cellular response to heat
- CAF120 (YNL278W), Caf120p: chromatin immunoprecipitation-chip, cellular response to heat
- ERG24 (YNL280C), delta(14)-sterol reductase: chromatin immunoprecipitation-chip, cellular response to heat
- CIT1 (YNR001C), citrate (Si)-synthase CIT1: chromatin immunoprecipitation-chip, cellular response to heat
- LRO1 (YNR008W), phospholipid:diacylglycerol acyltransferase: chromatin immunoprecipitation-chip, cellular response to heat
- RCF2 (YNR018W), Rcf2p: chromatin immunoprecipitation-chip, cellular response to heat
- LYS9 (YNR050C), saccharopine dehydrogenase (NADP+, L-glutamate-forming): chromatin immunoprecipitation-chip, cellular response to heat
- YNR068C, uncharacterized protein: chromatin immunoprecipitation-chip, cellular response to heat
- BSC5 (YNR069C), Bsc5p: chromatin immunoprecipitation-chip, cellular response to heat
- SIN3 (YOL004W), transcriptional regulator SIN3: chromatin immunoprecipitation-chip, cellular response to heat
- YOL014W, uncharacterized protein: chromatin immunoprecipitation-chip, cellular response to heat
- TAT2 (YOL020W), aromatic amino acid transmembrane transporter TAT2: chromatin immunoprecipitation-chip, cellular response to heat
- ARG1 (YOL058W), argininosuccinate synthase: chromatin immunoprecipitation-chip, cellular response to heat
- GPD2 (YOL059W), glycerol-3-phosphate dehydrogenase (NAD(+)) GPD2: chromatin immunoprecipitation-chip, cellular response to heat
- IRA2 (YOL081W), Ras GTPase activating protein IRA2: chromatin immunoprecipitation-chip, cellular response to heat
- ADH1 (YOL086C), alcohol dehydrogenase ADH1: chromatin immunoprecipitation-chip, cellular response to heat
- WRS1 (YOL097C), tryptophan--tRNA ligase WRS1: chromatin immunoprecipitation-chip, cellular response to heat
- ZEO1 (YOL109W), Zeo1p: chromatin immunoprecipitation-chip, cellular response to heat
- MDY2 (YOL111C), Mdy2p: chromatin immunoprecipitation-chip, cellular response to heat
- MCH4 (YOL119C), Mch4p: chromatin immunoprecipitation-chip, cellular response to heat
- GRE2 (YOL151W), methylglyoxal reductase (NADPH-dependent) GRE2: chromatin immunoprecipitation-chip, cellular response to heat
- HXT11 (YOL156W), hexose transporter HXT11: chromatin immunoprecipitation-chip, cellular response to heat
- SLG1 (YOR008C), Slg1p: chromatin immunoprecipitation-chip, cellular response to heat
- HSP10 (YOR020C), Hsp10p: chromatin immunoprecipitation-chip, cellular response to heat
- STI1 (YOR027W), Hsp90 cochaperone STI1: chromatin immunoprecipitation-chip, cellular response to heat
- YOR032W-A, uncharacterized protein: chromatin immunoprecipitation-chip, cellular response to heat
- PEP12 (YOR036W), SNAP receptor PEP12: chromatin immunoprecipitation-chip, cellular response to heat
- STD1 (YOR047C), Std1p: chromatin immunoprecipitation-chip, cellular response to heat
- ASE1 (YOR058C), Ase1p: chromatin immunoprecipitation-chip, cellular response to heat
- SKI7 (YOR076C), Ski7p: chromatin immunoprecipitation-chip, cellular response to heat
- RAS1 (YOR101W), Ras family GTPase RAS1: chromatin immunoprecipitation-chip, cellular response to heat
- CAT5 (YOR125C), putative monooxygenase CAT5: chromatin immunoprecipitation-chip, cellular response to heat
- SFL1 (YOR140W), Sfl1p: chromatin immunoprecipitation-chip, cellular response to heat
- ELG1 (YOR144C), Elg1p: chromatin immunoprecipitation-chip, cellular response to heat
- YRM1 (YOR172W), Yrm1p: chromatin immunoprecipitation-chip, cellular response to heat
- SER1 (YOR184W), O-phospho-L-serine:2-oxoglutarate transaminase: chromatin immunoprecipitation-chip, cellular response to heat
- THI72 (YOR192C), thiamine transporter: chromatin immunoprecipitation-chip, cellular response to heat
- DED1 (YOR204W), DEAD-box ATP-dependent RNA helicase DED1: chromatin immunoprecipitation-chip, cellular response to heat
- ODC2 (YOR222W), mitochondrial 2-oxodicarboxylate carrier: chromatin immunoprecipitation-chip, cellular response to heat
- HER1 (YOR227W), Her1p: chromatin immunoprecipitation-chip, cellular response to heat
- WTM2 (YOR229W), transcriptional modulator: chromatin immunoprecipitation-chip, cellular response to heat
- HRK1 (YOR267C), putative serine/threonine protein kinase HRK1: chromatin immunoprecipitation-chip, cellular response to heat
- YTM1 (YOR272W), Ytm1p: chromatin immunoprecipitation-chip, cellular response to heat
- TPO4 (YOR273C), Tpo4p: chromatin immunoprecipitation-chip, cellular response to heat
- MOD5 (YOR274W), tRNA dimethylallyltransferase: chromatin immunoprecipitation-chip, cellular response to heat
- YOR302W, uncharacterized protein: chromatin immunoprecipitation-chip, cellular response to heat
- MIP1 (YOR330C), DNA-directed DNA polymerase gamma MIP1: chromatin immunoprecipitation-chip, cellular response to heat
- MEK1 (YOR351C), serine/threonine protein kinase MEK1: chromatin immunoprecipitation-chip, cellular response to heat
- CIP1 (YPL014W), Cip1p: chromatin immunoprecipitation-chip, cellular response to heat
- HST2 (YPL015C), histone deacetylase HST2: chromatin immunoprecipitation-chip, cellular response to heat
- IRC15 (YPL017C), Irc15p: chromatin immunoprecipitation-chip, cellular response to heat
- VTC3 (YPL019C), vacuolar transporter chaperone: chromatin immunoprecipitation-chip, cellular response to heat
- SVL3 (YPL032C), Svl3p: chromatin immunoprecipitation-chip, cellular response to heat
- PDR12 (YPL058C), ATP-binding cassette multidrug transporter PDR12: chromatin immunoprecipitation-chip, cellular response to heat
- GCR1 (YPL075W), transcription regulator GCR1: chromatin immunoprecipitation-chip, cellular response to heat
- SSE1 (YPL106C), adenyl-nucleotide exchange factor SSE1: chromatin immunoprecipitation-chip, cellular response to heat
- GIP3 (YPL137C), protein phosphatase regulator GIP3: chromatin immunoprecipitation-chip, cellular response to heat
- ATG5 (YPL149W), Atg5p: chromatin immunoprecipitation-chip, cellular response to heat
- ATG29 (YPL166W), Atg29p: chromatin immunoprecipitation-chip, cellular response to heat
- DAP1 (YPL170W), Dap1p: chromatin immunoprecipitation-chip, cellular response to heat
- CBC2 (YPL178W), nuclear cap-binding protein subunit CBC2: chromatin immunoprecipitation-chip, cellular response to heat
- CTI6 (YPL181W), Cti6p: chromatin immunoprecipitation-chip, cellular response to heat
- AFT2 (YPL202C), Aft2p: chromatin immunoprecipitation-chip, cellular response to heat
- GRE1 (YPL223C), Gre1p: chromatin immunoprecipitation-chip, cellular response to heat
- SSO1 (YPL232W), syntaxin: chromatin immunoprecipitation-chip, cellular response to heat
- YAR1 (YPL239W), Yar1p: chromatin immunoprecipitation-chip, cellular response to heat
- HSP82 (YPL240C), Hsp90 family chaperone HSP82: chromatin immunoprecipitation-chip, cellular response to heat
- ATG41 (YPL250C), Atg41p: chromatin immunoprecipitation-chip, cellular response to heat
- DIP5 (YPL265W), dicarboxylic amino acid permease: chromatin immunoprecipitation-chip, cellular response to heat
- SAM3 (YPL274W), bifunctional polyamine/amino acid permease SAM3: chromatin immunoprecipitation-chip, cellular response to heat
- YME1 (YPR024W), i-AAA protease YME1: chromatin immunoprecipitation-chip, cellular response to heat
- SPO24 (YPR036W-A), Spo24p: chromatin immunoprecipitation-chip, cellular response to heat
- PUF2 (YPR042C), Puf2p: chromatin immunoprecipitation-chip, cellular response to heat
- SMK1 (YPR054W), mitogen-activated protein kinase SMK1: chromatin immunoprecipitation-chip, cellular response to heat
- ROX1 (YPR065W), Rox1p: chromatin immunoprecipitation-chip, cellular response to heat
- URN1 (YPR152C), Urn1p: chromatin immunoprecipitation-chip, cellular response to heat
- PIN3 (YPR154W), Pin3p: chromatin immunoprecipitation-chip, cellular response to heat
- CUR1 (YPR158W), Cur1p: chromatin immunoprecipitation-chip, cellular response to heat
- TIF3 (YPR163C), Tif3p: chromatin immunoprecipitation-chip, cellular response to heat
- YPR172W, pyridoxal 5'-phosphate synthase: chromatin immunoprecipitation-chip, cellular response to heat
- DPB2 (YPR175W), DNA polymerase epsilon noncatalytic subunit: chromatin immunoprecipitation-chip, cellular response to heat
- SEC23 (YPR181C), GTPase-activating protein SEC23: chromatin immunoprecipitation-chip, cellular response to heat

Regulator gene: YLR071C, Rgr1p
